One subsystem of iCstr1054FB23 (BioModels MODEL2304270001), a genome-scale metabolic model of Corynebacterium striatum: 14 reactions and 12 genes.

reaction | equation | compartment | EC | gene rule | PMID
Dihydroxy-acid dehydratase (2,3-dihydroxy-3-methylbutanoate) | (R)-2,3-Dihydroxy-3-methylbutanoate -> 3-Methyl-2-oxobutanoate + H2O | default | 4.2.1.9 | I6I11_01710 | -
2-isopropylmalate synthase | 3-Methyl-2-oxobutanoate + Acetyl-CoA + H2O -> 3-Carboxy-3-hydroxy-4-methylpentanoate + CoA + H+ | default | 2.3.3.13 | I6I11_10155 | -
2-isopropylmalate hydratase | 2-Isopropylmaleate + H2O <-> 3-Carboxy-3-hydroxy-4-methylpentanoate | default | 4.2.1.33 | I6I11_01965 and I6I11_01970 | -
Valine transaminase | 2-Oxoglutarate + L-Valine <-> 3-Methyl-2-oxobutanoate + L-Glutamate | default | 2.6.1.42, 2.6.1.6 | I6I11_04855 | -
Valine-pyruvate aminotransferase | 3-Methyl-2-oxobutanoate + L-Alanine <-> Pyruvate + L-Valine | default | 2.6.1.66 | I6I11_12095 | -
2-aceto-2-hydroxybutanoate synthase | 2-Oxobutanoate + H+ + Pyruvate -> (S)-2-Aceto-2-hydroxybutanoate + CO2 | default | 2.2.1.6 | I6I11_12895 or I6I11_01720 or I6I11_01725 | -
Acetolactate synthase | H+ + 2 Pyruvate -> (S)-2-Acetolactate + CO2 | default | 2.2.1.6 | I6I11_12895 or (I6I11_01720 and I6I11_01725) | -
Isoleucine transaminase | 2-Oxoglutarate + L-Isoleucine <-> (S)-3-Methyl-2-oxopentanoate + L-Glutamate | default | 2.6.1.42 | I6I11_04855 | -
Leucine transaminase | 2-Oxoglutarate + L-Leucine <-> 4-Methyl-2-oxopentanoate + L-Glutamate | default | 2.6.1.42, 2.6.1.6, 2.6.1.67 | I6I11_04855 | -
Dihydroxy-acid dehydratase (2,3-dihydroxy-3-methylpentanoate) | (R)-2,3-Dihydroxy-3-methylpentanoate -> (S)-3-Methyl-2-oxopentanoate + H2O | default | 4.2.1.9 | I6I11_01710 | -
3-isopropylmalate dehydrogenase | 3-Carboxy-2-hydroxy-4-methylpentanoate + NAD+ -> 3-Carboxy-4-methyl-2-oxopentanoate + H+ + NADH | default | 1.1.1.85 | I6I11_01850 | -
2-Oxo-4-methyl-3-carboxypentanoate decarboxylation | 3-Carboxy-4-methyl-2-oxopentanoate + H+ -> 4-Methyl-2-oxopentanoate + CO2 | default | 1.1.1.85 | none (spontaneous) | -
3-isopropylmalate dehydratase | 3-Carboxy-2-hydroxy-4-methylpentanoate <-> 2-Isopropylmaleate + H2O | default | 4.2.1.33 | I6I11_01965 and I6I11_01970 | -
L-threonine deaminase | L-Threonine -> 2-Oxobutanoate + Ammonium | default | 4.3.1.19 | I6I11_03680 or I6I11_04540 | -

Genes: I6I11_12895, I6I11_01720, I6I11_01725, I6I11_01710, I6I11_04855, I6I11_01850, I6I11_01965, I6I11_01970, I6I11_10155, I6I11_03680, I6I11_04540, I6I11_12095

Subsystem: Valine, leucine and isoleucine biosynthesis